MNXR161526: Phospholipid: diacylglycerol acyltransferase (18:2(9Z,12Z)/20:5(5Z,8Z,11Z,14Z,17Z)/20:4(5Z,8Z,11Z,14Z))

Reaction: 1,2-Diacyl-sn-glycerol(18:2(9Z,12Z)/20:5(5Z,8Z,11Z,14Z,17Z)) (MNXM1091559) + Phosphatidylethanolamine(18:0/20:4(5Z,8Z,11Z,14Z)) (MNXM1093872) = Triacylglycerol (18:2(9Z,12Z)/20:5(5Z,8Z,11Z,14Z,17Z)/20:4(5Z,8Z,11Z,14Z)) (MNXM1094225) + 1-octadecanoyl-sn-glycero-3-phosphoethanolamine (MNXM722840)
Not balanced or not checked.

The same reaction in each source database:
- BiGG PLDAGAT_LNA_EPA_ARA_PE_12_c (Phospholipid: diacylglycerol acyltransferase (18:2(9Z,12Z)/20:5(5Z,8Z,11Z,14Z,17Z)/20:4(5Z,8Z,11Z,14Z))): 1-Acyl-sn-glycero-3-phosphoethanolamine (n-C18:0) + Triacylglycerol (18:2(9Z,12Z)/20:5(5Z,8Z,11Z,14Z,17Z)/20:4(5Z,8Z,11Z,14Z)) = 1,2-Diacyl-sn-glycerol(18:2(9Z,12Z)/20:5(5Z,8Z,11Z,14Z,17Z)) + Phosphatidylethanolamine(18:0/20:4(5Z,8Z,11Z,14Z))
